Cystine
Mus musculus, Comparative Toxicogenomics Database, MeSH D003553

Interactions in context:
- Cystine affects the reaction [Homocysteine results in increased phosphorylation of MAPK1 protein] (PMID 19850060)
- Cystine affects the reaction [Homocysteine results in increased phosphorylation of MAPK3 protein] (PMID 19850060)
- [NFE2L2 protein affects the susceptibility to [Air Pollutants results in increased abundance of Particulate Matter]] which affects the abundance of Cystine (PMID 35204234)
- [SLC3A2 protein co-treated with SLC7A11 protein] results in increased uptake of Cystine (PMID 19576933)
- Sulfasalazine inhibits the reaction [[SLC3A2 protein co-treated with SLC7A11 protein] results in increased uptake of Cystine] (PMID 19576933)

Effects on cell and tissue processes:
- Cystine deficiency results in increased cell death, in Retina, Cell Line, Tumor (PMID 2576375)
- [Atrazine affects cysteine metabolic process] which results in increased abundance of Cystine, in Liver (PMID 33485040)
- Cystine deficiency results in increased response to oxidative stress, in Retina, Cell Line, Tumor (PMID 2576375)
